Complex: APBB1-APP-KAT5 complex
Species: Homo sapiens
Database: CORUM
Description: The cytoplasmic tail of APP forms a multimeric complex with the nuclear adaptor protein Fe65 and the histone acetyltransferase Tip60. This complex potently stimulates transcription via heterologous Gal4- or LexA-DNA binding domains, suggesting that release of the cytoplasmic tail of APP by gamma-cleavage may function in gene expression.
Synonyms: APP-Fe65-Tip60 complex
Functions: transcription coregulator binding; amyloid-beta binding; DNA binding; mRNA transcription
Disease: APP is involved in Alzheimer's disease.
Drugs: Aducanumab reduced brain amyloid-beta plaques in a time- and dose-dependent manner and a slowed decline in cognition in the high-dose treated group. It has been the first drug targeting the AD pathologic hallmark and has effectively reduced the clinical progression of the disease, however, was only effective in the mild or early stages of AD (PMID: 36775284). Lecanemab (Leqembi) did not slow cognitive decline in APOE4 carriers; rather, it enhanced the decline in study participants with 2 APOE4 genes (PMID: 37676096).
Cell line: HEK293 cells; HeLa cells
Purification: coimmunoprecipitation; pull down
Reference: PMID 11441186

Subunits (3):
- APBB1 (amyloid beta precursor protein binding family B member 1): Amyloid beta precursor protein binding family B member 1
- APP (amyloid beta precursor protein): Amyloid-beta precursor protein
- KAT5 (lysine acetyltransferase 5): Histone acetyltransferase KAT5
